Pathway: riboflavin biosynthesis
Organism: Mycobacterium tuberculosis (strain ATCC 25618 / H37Rv)

Class: Cofactor biosynthesis

Sub-pathway: 2-hydroxy-3-oxobutyl phosphate from D-ribulose 5-phosphate
Step 1 of 1: Riboflavin biosynthesis protein RibBA, gene ribBA (Rv1415), UniProt P9WHF1, EC 4.1.99.12, 3.5.4.25
  D-ribulose 5-phosphate = (2S)-2-hydroxy-3-oxobutyl phosphate + formate + H(+) [RHEA:18457]
  GTP + 4 H2O = 2,5-diamino-6-hydroxy-4-(5-phosphoribosylamino)-pyrimidine + formate + 2 phosphate + 3 H(+) [RHEA:23704]
  Cofactors: Mg(2+), Mn(2+), Zn(2+)
  Evidence for the pathway: by sequence model

Sub-pathway: 5-amino-6-(D-ribitylamino)uracil from GTP
Step 1 of 4: Riboflavin biosynthesis protein RibBA, gene ribBA (Rv1415), UniProt P9WHF1, EC 4.1.99.12, 3.5.4.25
  D-ribulose 5-phosphate = (2S)-2-hydroxy-3-oxobutyl phosphate + formate + H(+) [RHEA:18457]
  GTP + 4 H2O = 2,5-diamino-6-hydroxy-4-(5-phosphoribosylamino)-pyrimidine + formate + 2 phosphate + 3 H(+) [RHEA:23704]
  Cofactors: Mg(2+), Mn(2+), Zn(2+)
  Evidence for the pathway: by sequence model
Step 2 of 4: Riboflavin biosynthesis protein RibD, gene ribD (Rv1409), UniProt P9WPH1, EC 3.5.4.26, 1.1.1.193
  2,5-diamino-6-hydroxy-4-(5-phosphoribosylamino)-pyrimidine + H2O + H(+) = 5-amino-6-(5-phospho-D-ribosylamino)uracil + NH4(+) [RHEA:21868]
  5-amino-6-(5-phospho-D-ribitylamino)uracil + NADP(+) = 5-amino-6-(5-phospho-D-ribosylamino)uracil + NADPH + H(+) [RHEA:17845]
  Cofactors: Zn(2+)
Step 3 of 4: Riboflavin biosynthesis protein RibD, gene ribD (Rv1409), UniProt P9WPH1, EC 3.5.4.26, 1.1.1.193
  2,5-diamino-6-hydroxy-4-(5-phosphoribosylamino)-pyrimidine + H2O + H(+) = 5-amino-6-(5-phospho-D-ribosylamino)uracil + NH4(+) [RHEA:21868]
  5-amino-6-(5-phospho-D-ribitylamino)uracil + NADP(+) = 5-amino-6-(5-phospho-D-ribosylamino)uracil + NADPH + H(+) [RHEA:17845]
  Cofactors: Zn(2+)
  Function: Converts 2,5-diamino-6-(ribosylamino)-4(3h)-pyrimidinone 5'-phosphate into 5-amino-6-(ribosylamino)-2,4(1h,3h)-pyrimidinedione 5'-phosphate.

Sub-pathway: riboflavin from 2-hydroxy-3-oxobutyl phosphate and 5-amino-6-(D-ribitylamino)uracil
Step 1 of 2: 6,7-dimethyl-8-ribityllumazine synthase, gene ribH (Rv1416), UniProt P9WHE9, EC 2.5.1.78
  (2S)-2-hydroxy-3-oxobutyl phosphate + 5-amino-6-(D-ribitylamino)uracil = 6,7-dimethyl-8-(1-D-ribityl)lumazine + phosphate + 2 H2O + H(+) [RHEA:26152]
  Regulation: Activity is competitively inhibited by substituted ribitylpurinetrione compounds such as 3-(1,3,7,9-tetrahydro-9-D-ribityl-2,6,8-trioxopurin-7-yl)propane 1-phosphate, with inhibition constants in the 4-5 nM range.
Step 2 of 2: Riboflavin synthase, gene ribE (Rv1412), UniProt P9WK35, EC 2.5.1.9
  2 6,7-dimethyl-8-(1-D-ribityl)lumazine + H(+) = 5-amino-6-(D-ribitylamino)uracil + riboflavin [RHEA:20772]
  Function: Catalyzes the dismutation of two molecules of 6,7-dimethyl-8-ribityllumazine, resulting in the formation of riboflavin and 5-amino-6-(D-ribitylamino)uracil.
